IDH1 (Homo sapiens): relations recorded in HumanCyc
These relations were computed from reaction records, so a cited paper may support only one of the underlying steps.

IDH1 catalyses a step that follows the step catalysed by ACO1 [PMID 1946430, 2172968, 8041788, 8087205, 9866202, 10419470 and 8 more]; ACO2 [PMID 8087205, 9630632, 9866202, 15173171, 16489927].
IDH1 catalyses a step that precedes the step catalysed by AADAT [PMID 12126930, 15173171, 18620547]; AASS [PMID 235294, 1169916, 10775527, 15173171]; ABAT [PMID 7721088, 7851425, 9866202, 10407778, 11238307, 15173171 and 2 more]; ADHFE1 [PMID 15173171]; ALKBH1 [PMID 15173171]; ALKBH3 [PMID 15173171]; ALKBH4 [PMID 15173171]; ALKBH5 [PMID 15173171]; ALKBH7 [PMID 15173171]; ASPH [PMID 15173171]; BBOX1 [PMID 319948, 894284, 3003502, 4436326, 5114531, 6497835 and 5 more]; BCAT1 [PMID 319948, 894284, 3003502, 4436326, 5114531, 6933702 and 5 more]; BCAT2 [PMID 6933702, 9165094, 9866202, 11170829, 15173171, 16489927]; CISD1 [PMID 15173171, 36194135]; FTO [PMID 15173171]; GOT1 [PMID 319948, 894284, 2225456, 2241899, 3003502, 3346220 and 11 more]; GOT1L1 [PMID 15173171]; GOT2 [PMID 754189, 1973834, 3346220, 6930651, 9866202, 15173171 and 5 more]; GPT [PMID 319948, 894284, 1931970, 3003502, 4436326, 5114531 and 5 more]; GPT2 [PMID 319948, 894284, 3003502, 4436326, 5114531, 9866202 and 4 more]; JMJD7 [PMID 10521434, 11083877, 15173171, 15676025, 19819225, 29915238]; KDM3A [PMID 15173171, 16603237, 27337104]; KDM5C [PMID 15173171, 27337104]; KDM6B [PMID 15173171, 27337104]; KDM8 [PMID 10521434, 11083877, 15173171, 22851697, 24100311, 29563586].
IDH1 catalyses a step that precedes the step catalysed by KYAT1 [PMID 319948, 894284, 3003502, 4436326, 5114531, 8908429 and 7 more]; KYAT3 [PMID 15173171]; PHYH [PMID 8954107, 9326940, 9565335, 9866202, 10521434, 10767344 and 5 more]; PSAT1 [PMID 12633500, 15173171]; RIOX1 [PMID 15173171, 23103944]; RIOX2 [PMID 15173171, 23103944]; TAT [PMID 1973834, 6128088, 7999802, 9866202, 10521434, 11083877 and 5 more]; TET1 [PMID 15173171, 20639862, 21817016]; TMLHE [PMID 319948, 627563, 894284, 3003502, 4436326, 5114531 and 4 more]; TYW5 [PMID 15173171, 20972222].
IDH1 controls consumption of D-threo-isocitrate(3-) [PMID 10521434, 11083877, 15173171].
IDH1 controls production of 2-oxoglutarate(2-) [PMID 319948, 894284, 3003502, 4436326, 5114531, 9866202 and 4 more].